Complex: CXCR1-CXCR2 complex
Species: Homo sapiens
Database: CORUM
Description: The chemokine receptors CXCR1 and CXCR2 form homo- and heterodimers. Receptor expression and ligand activation were found to regulate the balance between these complexes, adapting the response to changes in the milieu. CXCL8, a ligand for both receptors, alters heterodimeric complexes, whereas it stabilizes homodimers and promotes receptor internalization (PMID: 19890050).
Functions: G protein-coupled receptor signaling pathway; chemokine-mediated signaling pathway
Cell line: HEK293T cells
Purification: fluorescent resonance energy transfer
Reference: PMID 19890050

Subunits (2):
- CXCR1 (C-X-C motif chemokine receptor 1): C-X-C chemokine receptor type 1
- CXCR2 (C-X-C motif chemokine receptor 2): C-X-C chemokine receptor type 2
